Pathway: glycogen biosynthesis
Organism: Mycobacterium tuberculosis (strain KZN 1435 / MDR)

Class: Glycan biosynthesis

Member: Maltokinase, gene mak (TBMG_00128), UniProt C6DQZ2, EC 2.7.1.175
  D-maltose + ATP = alpha-maltose 1-phosphate + ADP + H(+) [RHEA:31915]
  Function: Catalyzes the ATP-dependent phosphorylation of maltose to maltose 1-phosphate. Is involved in a branched alpha-glucan biosynthetic pathway from trehalose, together with TreS, GlgE and GlgB (By similarity).
